EC 2.4.2.2: pyrimidine-nucleoside phosphorylase

Reaction catalysed:
- uridine + phosphate = alpha-D-ribose 1-phosphate + uracil
- cytidine + phosphate = cytosine + alpha-D-ribose 1-phosphate
- 2'-deoxyuridine + phosphate = 2-deoxy-alpha-D-ribose 1-phosphate + uracil
- thymidine + phosphate = 2-deoxy-alpha-D-ribose 1-phosphate + thymine
Other names: Py-NPase
Comments:
- Unlike EC 2.4.2.3 and EC 2.4.2.4, this enzyme can accept both the ribonucleoside uridine and the 2'-deoxyribonucleosides 2'-deoxyuridine and thymidine.
- The reaction is reversible, and the enzyme does not distinguish between alpha-D-ribose 1-phosphate and 2-deoxy-alpha-D-ribose 1-phosphate in the synthetic direction.
- Formerly EC 2.4.2.23.
Class: Transferases (EC 2.-.-.-) > Glycosyltransferases (EC 2.4.-.-) > Pentosyltransferases (EC 2.4.2.-)
Rhea reactions: thymidine + phosphate = 2-deoxy-alpha-D-ribose 1-phosphate + thymine (RHEA:16037); 2'-deoxyuridine + phosphate = 2-deoxy-alpha-D-ribose 1-phosphate + uracil (RHEA:22824); uridine + phosphate = alpha-D-ribose 1-phosphate + uracil (RHEA:24388); cytidine + phosphate = cytosine + alpha-D-ribose 1-phosphate (RHEA:52540)
Cofactors recorded on its proteins: K(+) (14)
Pathways recorded on its proteins:
- Pyrimidine metabolism; UMP biosynthesis via salvage pathway; uracil from uridine (phosphorylase route) (1)
- Pyrimidine metabolism; dTMP biosynthesis via salvage pathway; dTMP from thymine (1)

Swiss-Prot proteins (201 in 199 organisms):
- Acidovorax ebreus (strain TPSY) (Diaphorobacter sp. (strain TPSY)): ppnP (B9MBJ1)
- Acidovorax sp. (strain JS42): ppnP (A1W9F8)
- Acinetobacter baumannii (strain AB307-0294): ppnP (B7H1G4)
- Acinetobacter baumannii (strain ACICU): ppnP (B2I2L6)
- Acinetobacter baumannii (strain ATCC 17978 / DSM 105126 / CIP 53.77 / LMG 1025 / NCDC KC755 / 5377): ppnP (A3M1J3)
- Acinetobacter baumannii (strain AYE): ppnP (B0VE72)
- Acinetobacter baumannii (strain SDF): ppnP (B0VLV6)
- Acinetobacter baylyi (strain ATCC 33305 / BD413 / ADP1): ppnP (Q6FF51)
- Aeromonas hydrophila subsp. hydrophila (strain ATCC 7966 / DSM 30187 / BCRC 13018 / CCUG 14551 / JCM 1027 / KCTC 2358 / NCIMB 9240 / NCTC 8049): ppnP (A0KK62)
- Aeromonas salmonicida (strain A449): ppnP (A4SMV5)
- Albidiferax ferrireducens (strain ATCC BAA-621 / DSM 15236 / T118) (Rhodoferax ferrireducens): ppnP (Q21UZ9)
- Alcanivorax borkumensis (strain ATCC 700651 / DSM 11573 / NCIMB 13689 / SK2): ppnP (Q0VL74)
- Aliivibrio fischeri (strain ATCC 700601 / ES114) (Vibrio fischeri): ppnP (Q5E022)
- Aliivibrio fischeri (strain MJ11) (Vibrio fischeri): ppnP (B5ETU8)
- Aliivibrio salmonicida (strain LFI1238) (Vibrio salmonicida (strain LFI1238)): ppnP (B6ERS6)
- Anaeromyxobacter sp. (strain Fw109-5): ppnP (A7HG34)
- Aromatoleum aromaticum (strain DSM 19018 / LMG 30748 / EbN1) (Azoarcus sp. (strain EbN1)): ppnP (Q5P0Z5)
- Azoarcus olearius: ppnP (A1K7J6)
- Azotobacter vinelandii (strain DJ / ATCC BAA-1303): ppnP (C1DM65)
- Bacillus subtilis (strain 168): pdp (P39142)
- Burkholderia ambifaria (strain ATCC BAA-244 / DSM 16087 / CCUG 44356 / LMG 19182 / AMMD) (Burkholderia cepacia (strain AMMD)): ppnP (Q0B8K0)
- Burkholderia ambifaria (strain MC40-6): ppnP (B1YX25)
- Burkholderia cenocepacia (strain ATCC BAA-245 / DSM 16553 / LMG 16656 / NCTC 13227 / J2315 / CF5610) (Burkholderia cepacia (strain J2315)): ppnP (B4ELA5)
- Burkholderia cenocepacia (strain HI2424): ppnP (A0B0V3)
- Burkholderia lata (strain ATCC 17760 / DSM 23089 / LMG 22485 / NCIMB 9086 / R18194 / 383): ppnP (Q397E7)
- Burkholderia multivorans (strain ATCC 17616 / 249): ppnP (A9AR64)
- Burkholderia orbicola (strain AU 1054): ppnP (Q1BNU0)
- Burkholderia orbicola (strain MC0-3): ppnP (B1K3J6)
- Burkholderia vietnamiensis (strain G4 / LMG 22486) (Burkholderia cepacia (strain R1808)): ppnP (A4JP25)
- Caenorhabditis elegans: upp-1 (Q23588)
- Cellvibrio japonicus (strain Ueda107) (Pseudomonas fluorescens subsp. cellulosa): ppnP (B3PHG9)
- Chlorobium chlorochromatii (strain CaD3): ppnP (Q3ATW8)
- Citrifermentans bemidjiense (strain ATCC BAA-1014 / DSM 16622 / JCM 12645 / Bem) (Geobacter bemidjiensis): ppnP (B5E8R2)
- Citrobacter koseri (strain ATCC BAA-895 / CDC 4225-83 / SGSC4696): ppnP (A8AK73)
- Clostridioides difficile (strain 630) (Peptoclostridium difficile): ppnP (Q186L5)
- Clostridium beijerinckii (strain ATCC 51743 / NCIMB 8052) (Clostridium acetobutylicum): ppnP (A6LUD4)
- Colwellia psychrerythraea (strain 34H / ATCC BAA-681) (Vibrio psychroerythus): ppnP (Q47UP5)
- Cronobacter sakazakii (strain ATCC BAA-894) (Enterobacter sakazakii): ppnP (A7MLW9)
- Cupriavidus metallidurans (strain ATCC 43123 / DSM 2839 / NBRC 102507 / CH34) (Ralstonia metallidurans): ppnP (Q1LJA2)
- Cupriavidus necator (strain ATCC 17699 / DSM 428 / KCTC 22496 / NCIMB 10442 / H16 / Stanier 337) (Ralstonia eutropha): ppnP (Q0K784)
- Cupriavidus pinatubonensis (strain JMP 134 / LMG 1197) (Cupriavidus necator (strain JMP 134)): ppnP (Q46XL0)
- Cupriavidus taiwanensis (strain DSM 17343 / BCRC 17206 / CCUG 44338 / CIP 107171 / LMG 19424 / R1) (Ralstonia taiwanensis (strain LMG 19424)): ppnP (B3R6D5)
- Dechloromonas aromatica (strain RCB): ppnP (Q47BM2)
- Delftia acidovorans (strain DSM 14801 / SPH-1): ppnP (A9BM59)
- Ectopseudomonas mendocina (strain ymp) (Pseudomonas mendocina): ppnP (A4XVA3)
- Edwardsiella ictaluri (strain 93-146): ppnP (C5BHN8)
- Enterobacter sp. (strain 638): ppnP (A4W766)
- Erwinia tasmaniensis (strain DSM 17950 / CFBP 7177 / CIP 109463 / NCPPB 4357 / Et1/99): ppnP (B2VIS3)
- Escherichia coli (strain 55989 / EAEC): ppnP (B7L546)
- Escherichia coli (strain ATCC 8739 / DSM 1576 / NBRC 3972 / NCIMB 8545 / WDCM 00012 / Crooks): ppnP (B1J057)
- Escherichia coli (strain K12 / DH10B): ppnP (B1XEY0)
- Escherichia coli (strain K12 / MC4100 / BW2952): ppnP (C4ZTF0)
- Escherichia coli (strain K12): ppnP (P0C037)
- Escherichia coli (strain SE11): ppnP (B6HZJ1)
- Escherichia coli (strain SMS-3-5 / SECEC): ppnP (B1LIS5)
- Escherichia coli (strain UTI89 / UPEC): ppnP (Q1RFF2)
- Escherichia coli O127:H6 (strain E2348/69 / EPEC): ppnP (B7UJL5)
- Escherichia coli O139:H28 (strain E24377A / ETEC): ppnP (A7ZIE0)
- Escherichia coli O157:H7: ppnP (P0C039)
- Escherichia coli O157:H7 (strain EC4115 / EHEC): ppnP (B5Z2U3)
- Escherichia coli O17:K52:H18 (strain UMN026 / ExPEC): ppnP (B7N8U3)
- Escherichia coli O1:K1 / APEC: ppnP (A1A863)
- Escherichia coli O45:K1 (strain S88 / ExPEC): ppnP (B7MD50)
- Escherichia coli O6:H1 (strain CFT073 / ATCC 700928 / UPEC): ppnP (P0C038)
- Escherichia coli O6:K15:H31 (strain 536 / UPEC): ppnP (Q0TKP9)
- Escherichia coli O7:K1 (strain IAI39 / ExPEC): ppnP (B7NJB1)
- Escherichia coli O8 (strain IAI1): ppnP (B7M3N0)
- Escherichia coli O81 (strain ED1a): ppnP (B7MPF2)
- Escherichia fergusonii (strain ATCC 35469 / DSM 13698 / CCUG 18766 / IAM 14443 / JCM 21226 / LMG 7866 / NBRC 102419 / NCTC 12128 / CDC 0568-73): ppnP (B7LMJ4)
- Geobacillus stearothermophilus (Bacillus stearothermophilus): pdp (P77836)
- Geobacter metallireducens (strain ATCC 53774 / DSM 7210 / GS-15): ppnP (Q39UR5)
- Geobacter sp. (strain M21): ppnP (C6E375)
- Geobacter sulfurreducens (strain ATCC 51573 / DSM 12127 / PCA): ppnP (Q74DI8)
- Geotalea daltonii (strain DSM 22248 / JCM 15807 / FRC-32) (Geobacter daltonii): ppnP (B9M2Y9)
- Geotalea uraniireducens (strain Rf4) (Geobacter uraniireducens): ppnP (A5G3P2)
- Hahella chejuensis (strain KCTC 2396): ppnP (Q2SC73)
- Herminiimonas arsenicoxydans: ppnP (A4G3H0)
- Hydrogenovibrio crunogenus (strain DSM 25203 / XCL-2) (Thiomicrospira crunogena): ppnP (Q31FE7)
- Janthinobacterium sp. (strain Marseille) (Minibacterium massiliensis): ppnP (A6SW89)
- Klebsiella pneumoniae subsp. pneumoniae (strain ATCC 700721 / MGH 78578): ppnP (A6T5B6)
- Klebsiella variicola (strain 342) (Klebsiella pneumoniae): ppnP (B5Y110)
- Laribacter hongkongensis (strain HLHK9): ppnP (C1D7Z6)
- Leptospira borgpetersenii serovar Hardjo-bovis (strain JB197): ppnP (Q04PM6)
- Leptospira borgpetersenii serovar Hardjo-bovis (strain L550): ppnP (Q055P9)
- Leptospira interrogans serogroup Icterohaemorrhagiae serovar Lai (strain 56601): ppnP (Q8F7H3)
- Leptospira interrogans serogroup Icterohaemorrhagiae serovar copenhageni (strain Fiocruz L1-130): ppnP (Q72NZ6)
- Leptothrix cholodnii (strain ATCC 51168 / LMG 8142 / SP-6) (Leptothrix discophora (strain SP-6)): ppnP (B1Y2G9)
- Magnetococcus marinus (strain ATCC BAA-1437 / JCM 17883 / MC-1): ppnP (A0LAN9)
- Marinobacter nauticus (strain ATCC 700491 / DSM 11845 / VT8) (Marinobacter aquaeolei): ppnP (A1U4L8)
- Methylobacillus flagellatus (strain ATCC 51484 / DSM 6875 / VKM B-1610 / KT): ppnP (Q1H0L2)
- Methylococcus capsulatus (strain ATCC 33009 / NCIMB 11132 / Bath): ppnP (Q609M6)
- Nocardia farcinica (strain IFM 10152): ppnP (Q5YZH4)
- Paraburkholderia phytofirmans (strain DSM 17436 / LMG 22146 / PsJN) (Burkholderia phytofirmans): ppnP (B2T9B1)
- Paraburkholderia xenovorans (strain LB400): ppnP (Q13FB9)
- Paracidovorax citrulli (strain AAC00-1) (Acidovorax citrulli): ppnP (A1TNA3)
- Pectobacterium atrosepticum (strain SCRI 1043 / ATCC BAA-672) (Erwinia carotovora subsp. atroseptica): ppnP (Q6D871)
- Pectobacterium carotovorum subsp. carotovorum (strain PC1): ppnP (C6DB05)
- Pelobacter propionicus (strain DSM 2379 / NBRC 103807 / OttBd1): ppnP (A1AUE4)
- Photobacterium profundum (strain SS9): ppnP (Q6LLX8)
- Polaromonas naphthalenivorans (strain CJ2): ppnP (A1VL72)
- Polaromonas sp. (strain JS666 / ATCC BAA-500): ppnP (Q12D54)
- Pseudoalteromonas atlantica (strain T6c / ATCC BAA-1087): ppnP (Q15VL9)
- Pseudoalteromonas translucida (strain TAC 125): ppnP (Q3IDP9)
- Pseudomonas aeruginosa (strain ATCC 15692 / DSM 22644 / CIP 104116 / JCM 14847 / LMG 12228 / 1C / PRS 101 / PAO1): ppnP (Q9I3E3)
- Pseudomonas aeruginosa (strain LESB58): ppnP (B7UVE8)
- Pseudomonas aeruginosa (strain UCBPP-PA14): ppnP (Q02K58)
- Pseudomonas entomophila (strain DSM 28517 / CCUG 61470 / CECT 7985 / L48): ppnP (Q1ICG2)
- Pseudomonas fluorescens (strain ATCC BAA-477 / NRRL B-23932 / Pf-5): ppnP (Q4K8Z0)
- Pseudomonas fluorescens (strain Pf0-1): ppnP (Q3K965)
- Pseudomonas fluorescens (strain SBW25): ppnP (C3K0G3)
- Pseudomonas paraeruginosa (strain DSM 24068 / PA7) (Pseudomonas aeruginosa (strain PA7)): ppnP (A6V7S3)
- Pseudomonas putida (strain ATCC 47054 / DSM 6125 / CFBP 8728 / NCIMB 11950 / KT2440): ppnP (Q88F51)
- Pseudomonas putida (strain ATCC 700007 / DSM 6899 / JCM 31910 / BCRC 17059 / LMG 24140 / F1): ppnP (A5W0W6)
- Pseudomonas putida (strain GB-1): ppnP (B0KPU9)
- Pseudomonas putida (strain W619): ppnP (B1JBX3)
- Pseudomonas savastanoi pv. phaseolicola (strain 1448A / Race 6) (Pseudomonas syringae pv. phaseolicola (strain 1448A / Race 6)): ppnP (Q48KQ0)
- Pseudomonas syringae pv. syringae (strain B728a): ppnP (Q4ZVE4)
- Pseudomonas syringae pv. tomato (strain ATCC BAA-871 / DC3000): ppnP (Q884R6)
- Psychrobacter arcticus (strain DSM 17307 / VKM B-2377 / 273-4): ppnP1 (Q4FVM5), ppnP2 (Q4FTI5)
- Psychrobacter cryohalolentis (strain ATCC BAA-1226 / DSM 17306 / VKM B-2378 / K5): ppnP1 (Q1QEQ5), ppnP2 (Q1QCI5)
- Psychromonas ingrahamii (strain DSM 17664 / CCUG 51855 / 37): ppnP (A1SZG8)
- Ralstonia nicotianae (strain ATCC BAA-1114 / GMI1000) (Ralstonia solanacearum): ppnP (Q8XWC2)
- Ralstonia pickettii (strain 12J): ppnP (B2UBA2)
- Rhodopirellula baltica (strain DSM 10527 / NCIMB 13988 / SH1): ppnP (Q7USA1)
- Saccharophagus degradans (strain 2-40 / ATCC 43961 / DSM 17024): ppnP (Q21KC3)
- Salmonella agona (strain SL483): ppnP (B5EWS3)
- Salmonella arizonae (strain ATCC BAA-731 / CDC346-86 / RSK2980): ppnP (A9MMR9)
- Salmonella choleraesuis (strain SC-B67): ppnP (Q57SH3)
- Salmonella dublin (strain CT_02021853): ppnP (B5FKP6)
- Salmonella enteritidis PT4 (strain P125109): ppnP (B5QTE0)
- Salmonella gallinarum (strain 287/91 / NCTC 13346): ppnP (B5R5Y2)
- Salmonella heidelberg (strain SL476): ppnP (B4T8N0)
- Salmonella newport (strain SL254): ppnP (B4SW31)
- Salmonella paratyphi A (strain AKU_12601): ppnP (B5BDE2)
- Salmonella paratyphi A (strain ATCC 9150 / SARB42): ppnP (Q5PFU0)
- Salmonella paratyphi B (strain ATCC BAA-1250 / SPB7): ppnP (A9MX47)
- Salmonella paratyphi C (strain RKS4594): ppnP (C0Q7R4)
- Salmonella schwarzengrund (strain CVM19633): ppnP (B4TZG4)
- Salmonella typhi: ppnP (Q8Z8Y9)
- Salmonella typhimurium (strain LT2 / SGSC1412 / ATCC 700720): ppnP (Q8ZRE7)
- Serratia proteamaculans (strain 568): ppnP (A8GAJ0)
- Shewanella amazonensis (strain ATCC BAA-1098 / SB2B): ppnP (A1SB70)
- Shewanella baltica (strain OS155 / ATCC BAA-1091): ppnP (A3CZ93)
- Shewanella baltica (strain OS185): ppnP (A6WHZ7)
- Shewanella baltica (strain OS195): ppnP (A9KX59)
- Shewanella baltica (strain OS223): ppnP (B8E465)
- Shewanella denitrificans (strain OS217 / ATCC BAA-1090 / DSM 15013): ppnP (Q12P69)
- Shewanella frigidimarina (strain NCIMB 400): ppnP (Q088X9)
- Shewanella halifaxensis (strain HAW-EB4): ppnP (B0TV29)
- Shewanella oneidensis (strain ATCC 700550 / JCM 31522 / CIP 106686 / LMG 19005 / NCIMB 14063 / MR-1): ppnP (Q8E927)
- Shewanella pealeana (strain ATCC 700345 / ANG-SQ1): ppnP (A8H8U2)
- Shewanella putrefaciens (strain CN-32 / ATCC BAA-453): ppnP (A4Y2C8)
- Shewanella sp. (strain ANA-3): ppnP (A0KRT7)
- Shewanella sp. (strain MR-4): ppnP (Q0HNM4)
- Shewanella sp. (strain MR-7): ppnP (Q0HQ66)
- Shewanella sp. (strain W3-18-1): ppnP (A1REI6)
- Shigella boydii serotype 18 (strain CDC 3083-94 / BS512): ppnP (B2U3Z3)
- Shigella boydii serotype 4 (strain Sb227): ppnP (Q325K7)
- Shigella dysenteriae serotype 1 (strain Sd197): ppnP (Q32JE0)
- Shigella flexneri: ppnP (P0C040)
- Shigella flexneri serotype 5b (strain 8401): ppnP (Q0T7J7)
- Shigella sonnei (strain Ss046): ppnP (Q3Z519)
- Sorangium cellulosum (strain So ce56) (Polyangium cellulosum (strain So ce56)): ppnP (A9FFI1)
- Staphylococcus aureus (strain COL): pdp (Q5HE64)
- Staphylococcus aureus (strain MRSA252): pdp (Q6GET9)
- Staphylococcus aureus (strain MSSA476): pdp (Q6G7H4)
- Staphylococcus aureus (strain MW2): pdp (Q8NVF6)
- Staphylococcus aureus (strain Mu50 / ATCC 700699): pdp (Q99SC3)
- Staphylococcus aureus (strain N315): pdp (Q7A4D0)
- Staphylococcus aureus (strain NCTC 8325 / PS 47): pdp (Q2FWC1)
- Staphylococcus aureus (strain USA300): pdp (Q2FEZ3)
- Staphylococcus aureus (strain bovine RF122 / ET3-1): pdp (Q2YUL7)
- Staphylococcus epidermidis (strain ATCC 12228 / FDA PCI 1200): pdp (Q8CNH8)
- Staphylococcus epidermidis (strain ATCC 35984 / DSM 28319 / BCRC 17069 / CCUG 31568 / BM 3577 / RP62A): pdp (Q5HM85)
- Staphylococcus haemolyticus (strain JCSC1435): pdp (Q4L818)
- Sulfurimonas denitrificans (strain ATCC 33889 / DSM 1251) (Thiomicrospira denitrificans (strain ATCC 33889 / DSM 1251)): ppnP (Q30NQ5)
- Sulfurovum sp. (strain NBC37-1): ppnP (A6QCX3)
- Syntrophotalea carbinolica (strain DSM 2380 / NBRC 103641 / GraBd1) (Pelobacter carbinolicus): ppnP (Q3A4X0)
- Teredinibacter turnerae (strain ATCC 39867 / T7901): ppnP (C5BHX0)
- Thiobacillus denitrificans (strain ATCC 25259 / T1): ppnP (Q3SHT2)
- Tolumonas auensis (strain DSM 9187 / NBRC 110442 / TA 4): ppnP (C4L823)
- Trichlorobacter lovleyi (strain ATCC BAA-1151 / DSM 17278 / SZ) (Geobacter lovleyi): ppnP (B3E2L0)
- Vibrio atlanticus (strain LGP32) (Vibrio splendidus (strain Mel32)): ppnP (B7VTF8)
- Vibrio campbellii (strain ATCC BAA-1116): ppnP (A7N609)
- Vibrio cholerae serotype O1 (strain ATCC 39315 / El Tor Inaba N16961): ppnP (Q9KKY0)
- Vibrio parahaemolyticus serotype O3:K6 (strain RIMD 2210633): ppnP (Q87K41)
- Vibrio vulnificus (strain CMCP6): ppnP (Q8D4S0)
- Vibrio vulnificus (strain YJ016): ppnP (Q7MGC2)
- Wolinella succinogenes (strain ATCC 29543 / DSM 1740 / CCUG 13145 / JCM 31913 / LMG 7466 / NCTC 11488 / FDC 602W) (Vibrio succinogenes): ppnP (Q7MSS9)
- Yersinia enterocolitica serotype O:8 / biotype 1B (strain NCTC 13174 / 8081): ppnP (A1JNV1)
- Yersinia pestis: ppnP (Q8ZC17)
- Yersinia pestis (strain Pestoides F): ppnP (A4TPJ3)
- Yersinia pestis bv. Antiqua (strain Angola): ppnP (A9R2W2)
- Yersinia pestis bv. Antiqua (strain Antiqua): ppnP (Q1C4F4)
- Yersinia pestis bv. Antiqua (strain Nepal516): ppnP (Q1CLB9)
- Yersinia pseudotuberculosis serotype I (strain IP32953): ppnP (Q66DY1)
- Yersinia pseudotuberculosis serotype IB (strain PB1/+): ppnP (B2K6R0)
- Yersinia pseudotuberculosis serotype O:1b (strain IP 31758): ppnP (A7FLH4)
- Yersinia pseudotuberculosis serotype O:3 (strain YPIII): ppnP (B1JIG6)
